PHB1 (SGD:S000003364)
GO-CAM causal activity model. Organism: Saccharomyces cerevisiae S288C.

Annotated activities:
- PHB1 acts in mitochondrion inheritance [PMID 12882345]
- PHB1 acts in negative regulation of proteolysis [PMID 10207067]
- PHB1 acts in mitochondrion organization [PMID 19221197]
- PHB1 acts in mitophagy [PMID 38964378]
- PHB2 acts in mitophagy [PMID 38964378]
- CPX-1703 acts occurs in mitochondrion; part of mitophagy [PMID 38964378]
- PHB1 acts in protein folding [PMID 10835343]
- PHB1 acts in inner mitochondrial membrane organization [PMID 19221197]
- PHB1 has no recorded molecular function [GO_REF:0000015]
Other statements:
- PHB1 (located in mitochondrial inner membrane) [PMID 9632789]
- PHB1 (located in mitochondrion) [PMID 16823961]